Pathway figure: Type I interferons in the cytotoxic TLR-TNF signaling network
Paper: TNFR1 and TNFR2 in the Control of the Life and Death Balance of Macrophages. Harald Wajant, et al. Front Cell Dev Biol. 2019;7:91. PMC6548990, F5
Text mining of the figure suggests these Homo sapiens genes: TLR3, TLR4, IFNAR1, IFNAR2, RIPK1, MYD88, TYK2, JAK1, TRAF3, TAB2, STAT2, RELA, STAT1, TANK, IRF9, RIPK3, MLKL, IRF3, IRF1, TNF, TBK1

Caption: The role of type I interferons in the cytotoxic TLR-TNF signaling network. TNF via the classical NFκB pathway induces IRF1 which in turn stimulates in cooperation with the classical NFκB pathway the expression of low amounts of IFNβ. The latter boosts its own expression by autocrine signaling but also the expression of pro-necroptotic proteins, such as TNFR2 and MLKL. PRRs, e.g., TLR4, often co-induce TNF and IFNβ expression. Thus, cytotoxic signaling by PRRs, IFNβ, and TNF are interconnected in various ways in macrophages by feed forward loops. Please be aware, for simplicity functional relevant phosphorylation and ubiquitination events are not included. For more details see text.
